DID4 (SGD:S000001485)
GO-CAM causal activity model. Organism: Saccharomyces cerevisiae S288C.

Annotated activities:
- DID4 has no recorded molecular function [no data found: GO_REF:0000015]
- DID4 acts in late endosome to vacuole transport [direct assay: PMID 12194857]
- DID4 acts in protein retention in Golgi apparatus [mutant phenotype: PMID 8649377]
- DID4 acts in ATP export [mutant phenotype: PMID 26585826]
- DID4 acts in intralumenal vesicle formation [mutant phenotype: PMID 19234443]
Other statements:
- DID4 (located in cytoplasm) [direct assay: PMID 12194857]
- DID4 (part of ESCRT III complex) [direct assay: PMID 12194857]